MAs protect IPEC-1 cells from H2O2-induced oxidative stress, inflammation and tight junction protein disruption via activating the Nrf2 pathway to inhibit the ROS/NLRP3/IL-1B signaling pathway
Microbe-Derived Antioxidants Protect IPEC-1 Cells from H2O2-Induced Oxidative Stress, Inflammation and Tight Junction Protein Disruption via Activating the Nrf2 Pathway to Inhibit the ROS/NLRP3/IL-1β Signaling Pathway. Cheng Shen, et al. Antioxidants (Basel). 2024 May;13(5). PMC11117695, F9

MAs protect IPEC-1 cells from H2O2-induced oxidative stress, inflammation and tight junction protein disruption via activating the Nrf2 pathway to inhibit the ROS/NLRP3/IL-1β signaling pathway. The dashed lines represent conjectures derived from prior studies

Automatic matches of the figure's words to Homo sapiens gene names (unchecked): SFN, NLRP3, NQO1, TNF
